dodecanoyl-CoA + 2 malonyl-CoA + 2 H(+) = 4-hydroxy-6-undecylpyran-2-one + 2 CO2 + 3 CoA
Rhea reaction RHEA:43460

Left side:
- dodecanoyl-CoA [lauroyl-CoA(4−)]: CHEBI:57375; formula C33H54N7O17P3S, charge -4; SMILES CCCCCCCCCCCC(=O)SCCNC(=O)CCNC(=O)[C@H](O)C(C)(C)COP(=O)([O-])OP(=O)([O-])OC[C@H]1O[C@@H](n2cnc3c(N)ncnc32)[C@H](O)[C@@H]1OP(=O)([O-])[O-]
- 2 x malonyl-CoA [malonyl-CoA(5−)]: CHEBI:57384; formula C24H33N7O19P3S, charge -5; SMILES CC(C)(COP(=O)([O-])OP(=O)([O-])OC[C@H]1O[C@@H](n2cnc3c(N)ncnc32)[C@H](O)[C@@H]1OP(=O)([O-])[O-])[C@@H](O)C(=O)NCCC(=O)NCCSC(=O)CC(=O)[O-]
- 2 x H(+) [hydron]: CHEBI:15378; formula H, charge 1; SMILES [H+]
Right side:
- 4-hydroxy-6-undecylpyran-2-one: CHEBI:84149; formula C16H26O3, charge 0; SMILES CCCCCCCCCCCc1cc(O)cc(=O)o1
- 2 x CO2 [carbon dioxide]: CHEBI:16526; formula CO2, charge 0; SMILES O=C=O
- 3 x CoA [coenzyme A(4−)]: CHEBI:57287; formula C21H32N7O16P3S, charge -4; SMILES CC(C)(COP(=O)([O-])OP(=O)([O-])OC[C@H]1O[C@@H](n2cnc3c(N)ncnc32)[C@H](O)[C@@H]1OP(=O)([O-])[O-])[C@@H](O)C(=O)NCCC(=O)NCCS
Reaction SMILES (left to right): CCCCCCCCCCCC(=O)SCCNC(=O)CCNC(=O)[C@H](O)C(C)(C)COP(=O)([O-])OP(=O)([O-])OC[C@H]1O[C@@H](N2C=NC3=C2N=CN=C3N)[C@H](O)[C@@H]1OP(=O)([O-])[O-].CC(C)(COP(=O)([O-])OP(=O)([O-])OC[C@H]1O[C@@H](N2C=NC3=C2N=CN=C3N)[C@H](O)[C@@H]1OP(=O)([O-])[O-])[C@@H](O)C(=O)NCCC(=O)NCCSC(=O)CC(=O)[O-].CC(C)(COP(=O)([O-])OP(=O)([O-])OC[C@H]1O[C@@H](N2C=NC3=C2N=CN=C3N)[C@H](O)[C@@H]1OP(=O)([O-])[O-])[C@@H](O)C(=O)NCCC(=O)NCCSC(=O)CC(=O)[O-].[H+].[H+]>>CCCCCCCCCCCC1=CC(O)=CC(=O)O1.O=C=O.O=C=O.CC(C)(COP(=O)([O-])OP(=O)([O-])OC[C@H]1O[C@@H](N2C=NC3=C2N=CN=C3N)[C@H](O)[C@@H]1OP(=O)([O-])[O-])[C@@H](O)C(=O)NCCC(=O)NCCS.CC(C)(COP(=O)([O-])OP(=O)([O-])OC[C@H]1O[C@@H](N2C=NC3=C2N=CN=C3N)[C@H](O)[C@@H]1OP(=O)([O-])[O-])[C@@H](O)C(=O)NCCC(=O)NCCS.CC(C)(COP(=O)([O-])OP(=O)([O-])OC[C@H]1O[C@@H](N2C=NC3=C2N=CN=C3N)[C@H](O)[C@@H]1OP(=O)([O-])[O-])[C@@H](O)C(=O)NCCC(=O)NCCS
Status: approved, chemically balanced.

Enzymes curated in Swiss-Prot (2 proteins, 1 organisms):
- Mycobacterium tuberculosis (strain ATCC 25618 / H37Rv): pks18, Alpha-pyrone synthesis polyketide synthase-like Pks18 (P9WPF1; physiological direction left-to-right; experimental; PMID:12941968, PMID:15286723, PMID:15984864); pks11, Methyl-branched alkylpyrone synthesis polyketide synthase-like Pks11 (P9WPF3; physiological direction left-to-right; experimental; PMID:12941968)

Literature: PMID:15984864, PMID:15286723, PMID:12941968
